Pathway figure: Synthesis of 2,5-Dialkyl-1,3,4-oxadiazoles Bearing Carboxymethylamino Groups
Paper: PMC9696334
